Pathway figure: Illustration of wax ester synthesis pathway in prokaryotes
Paper: Bioinformatics Analysis of Metabolism Pathways of Archaeal Energy Reserves. Liang Wang, et al. Sci Rep. 2019;9:1034. PMC6355812, F4

Caption: Illustration of wax ester synthesis pathway in prokaryotes. The bifunctional enzyme wax ester synthase/acyl-coenzyme A: diacylglycerol acyltransferase (WS/DGAT) that is responsible for the synthesis of both TAG and WE, is emphasized in this study.
